Candidate Homo sapiens genes, from OCR of the figure and alias matching: TYK2, JAK1, STAT2, IRF9, ISG15

Caption: Proposed model for the attenuated response to type I IFNs in human pluripotent cells. Although some signaling molecules in the type I IFN response pathway are expressed at lower levels in human pluripotent cells, these cells also exhibit an elevated expression of SOCS1, a potent negative regular of JAK/STAT signaling, compared with differentiated human cells. Together, these may contribute to the diminished STAT1 phosphorylation and a resulting attenuated response to type I IFNs in pluripotent human cells.
Paper: Innate Immunity in Pluripotent Human Cells. Xiao-Xiao Hong, et al. J Biol Chem. 2013 May 31;288(22):16196-16205. PMC3668775, FIGURE 9
Pathway figure: Proposed model for the attenuated response to type I IFNs in human pluripotent cells
